A KEGG ortholog group

Pathways
  MAPK signaling pathway (map04010)
  MAPK signaling pathway - fly (map04013)
  NF-kappa B signaling pathway (map04064)
  Autophagy - animal (map04140)
  AMPK signaling pathway (map04152)
  Apoptosis - fly (map04214)
  Wnt signaling pathway (map04310)
  Osteoclast differentiation (map04380)
  Adherens junction (map04520)
  Neutrophil extracellular trap formation (map04613)
  Toll-like receptor signaling pathway (map04620)
  NOD-like receptor signaling pathway (map04621)
  RIG-I-like receptor signaling pathway (map04622)
  Toll and Imd signaling pathway (map04624)
  IL-17 signaling pathway (map04657)
  T cell receptor signaling pathway (map04660)
  TNF signaling pathway (map04668)
  Alcoholic liver disease (map04936)
  Pathogenic Escherichia coli infection (map05130)
  Shigellosis (map05131)
  Salmonella infection (map05132)
  Yersinia infection (map05135)
  Leishmaniasis (map05140)
  Toxoplasmosis (map05145)
  Hepatitis B (map05161)
  Measles (map05162)
  Herpes simplex virus 1 infection (map05168)
  Epstein-Barr virus infection (map05169)
  Human immunodeficiency virus 1 infection (map05170)
  Coronavirus disease - COVID-19 (map05171)
  Lipid and atherosclerosis (map05417)
  Fluid shear stress and atherosclerosis (map05418)

Diseases
  Cardiospondylocarpofacial syndrome (H02226)
  Frontometaphyseal dysplasia (H02227)

Functional classification
  KEGG Orthology (KO) > Brite Hierarchies > Protein families: metabolism > Protein kinases
  Enzymes > 2. Transferases > 2.7  Transferring phosphorus-containing groups > 2.7.11  Protein-serine/threonine kinases > 2.7.11.25  mitogen-activated protein kinase kinase kinase
  Protein kinases > Serine/threonine kinases: TKL group > MLK family

Name of this ortholog: mitogen-activated protein kinase kinase kinase 7
KEGG ortholog K04427
Symbol: MAP3K7, TAK1
EC: 2.7.11.25

Genes in model organisms
  Homo sapiens (human): MAP3K7
  Mus musculus (house mouse): Map3k7
  Drosophila melanogaster (fruit fly): Tak1, Takl1, Takl2
  Caenorhabditis elegans (nematode): mom-4, Y105C5A.24
  Rattus norvegicus (rat): Map3k7
  Danio rerio (zebrafish): map3k7

Cross-references
  GO: 0004709

References
  Shirakabe K et al. TAK1 mediates the ceramide signaling to stress-activated protein kinase/c-Jun N-terminal kinase. J Biol Chem 272:8141-4 (1997) PMID:9079627
  Sakurai H et al. TGF-beta-activated kinase 1 stimulates NF-kappa B activation by an NF-kappa B-inducing kinase-independent mechanism. Biochem Biophys Res Commun 243:545-9 (1998) PMID:9480845
